Relations of Homo sapiens IL12A-AS1 in Comparative Toxicogenomics Database, through Pathway Commons

IL12A-AS1 is affected by benzo[e]pyrene [PMID 30157460]; methapyrilene [PMID 30157460].